Pathway: gluconeogenesis
Organism: Neocallimastix frontalis (Rumen fungus)

Class: Carbohydrate biosynthesis

Member: Phosphoenolpyruvate carboxykinase [GTP], UniProt P22130, EC 4.1.1.32
  oxaloacetate + GTP = phosphoenolpyruvate + GDP + CO2 [RHEA:10388]
  Cofactors: Mn(2+)
  Function: Catalyzes the conversion of oxaloacetate (OAA) to phosphoenolpyruvate (PEP), the rate-limiting step in the metabolic pathway that produces glucose from lactate and other precursors derived from the citric acid cycle.
